Automatic matches of the figure's words to Homo sapiens gene names (unchecked): LCN2, EGR1, MMP9, MMP2, PCNA, DAXX, PTEN, SP1
Automatic matches of the figure's words to Mus musculus gene names (unchecked): ap, Apk, Lcn2, Mmp9, Mmp2, Pcna, Daxx, Pten, Sp1

Caption: The signaling pathways involved in the inhibitory action of curcumin in VSMC proliferation and migration. The inhibitory effects of curcumin and its analogue or derivatives in VSMC proliferation and migration were associated with inhibition of the FAK/PI3K/AKT and phosphoglycerate kinase 1/ERK1/2 signaling pathways, blockade of the protein kinase and mitogen-activated protein kinase (MAPK) and the p38 MAPK and Wnt/β-catenin signaling pathways, suppression of histone acetyltransferases and PDGF receptor-β phosphorylation, Akt and ERK1/2, inactivation of the IGF-1R/PKB/ERK1/2/Egr-1 axis, regulation of the PTEN/Akt pathway and the miR-22/SP1 axis, repression of the chemerin/CMKLR1/LCN2 signaling pathway, activation of caveolin-1, Nrf2/HO-1, PPAR-γ, autophagy, and Daxx. VSMCs, vascular smooth muscle cells; FAK, focal adhesion kinase; PI3K, phosphatidylinositol 3-kinase; AKT, protein kinase B; ERK1/2, extracellular signal regulated kinase 1/2; IGF-1R, insulin-like growth factor type 1 receptor; Egr-1, early growth response; PPAR-γ, peroxisome proliferator-activated receptor-γ; CMKLR1, chemokine-like receptor 1; LCN2, lipocalin-2; Nrf2, nuclear transcription factor E2-related factor-2; HO-1, heme oxygenase-1; PTEN, phosphatase and tensin homolog; PDGF, platelet-derived growth factor; SP1, specificity protein 1.
Paper: Benefits of Curcumin in the Vasculature: A Therapeutic Candidate for Vascular Remodeling in Arterial Hypertension and Pulmonary Arterial Hypertension?. Ke-Xue Li, et al. Front Physiol. 2022;13:848867. PMC9075737, F2
Pathway figure: Benefits of Curcumin in the Vasculature: A Therapeutic Candidate for Vascular Remodeling in Arterial Hypertension and Pulmonary Arterial Hypertension?
